FAH (fumarylacetoacetate hydrolase (fumarylacetoacetase))
Signalling relations curated in SPIKE. Organism: Homo sapiens.

- Upstream: MYC activates (+) FAH by transcription regulation. MYC putative target genes [Zeller 2006, PMID 17093053]